A compound

[Properties]
  Formula: C19H29NO3
  Exact mass: 319.2147
  Mol weight: 319.44

[Classification]
  Phytochemical compounds > Amino acid related compounds > Others > Capsaicinoids and derivatives

This compound is Homocapsaicin.
KEGG compound C20215
Also called: Homocapsaicin I

[Cross-references]
  CAS: 58493-48-4
  PubChem: 163311958
